MNXR192775: reaction in the MetaNetX namespace

Reaction: pre-heme d1 = 12,18-didecarboxysiroheme
Not balanced or not checked.
Compounds:
- pre-heme d1 (MNXM1100797; seedM:cpd34742), C34H28FeN4O10, charge -4, SMILES CC1=C(CCC(=O)[O-])C2=CC3=C(CCC(=O)[O-])C(C)=C4C=C5C(=O)[C@](C)(CC(=O)[O-])C6=[N+]5[Fe-2]5(N2C1=C[C+]1N5C(=C6)C(=O)[C@]1(C)CC(=O)[O-])N43
- 12,18-didecarboxysiroheme (MNXM1100874; seedM:cpd35389), C40H38FeN4O12, charge -6, SMILES CC1=C(CCC(=O)[O-])C2=CC3=C(CCC(=O)[O-])C(C)=C4C=C5[C@@H](CCC(=O)[O-])[C@](C)(CC(=O)[O-])C6=[N+]5[Fe-2]5(N2C1=C[C+]1N5C(=C6)[C@@H](CCC(=O)[O-])[C@]1(C)CC(=O)[O-])N43

The same reaction in each source database:
- KEGG R12697: 12,18-Didecarboxysiroheme <=> Dihydro-heme d1
